# Heterotrimeric G protein complex (GNAS-L, GNB3, GNG7)

Organism: Homo sapiens
Source: CORUM
Cell line: Sf9 cells
Purification: coimmunoprecipitation
Reference: PMID 25733868

GNAS is alternatively spliced, the variant in this complex is GNAS-L.

Subunits (3):
- GNB3 (G protein subunit beta 3): Guanine nucleotide-binding protein G(I)/G(S)/G(T) subunit beta-3
- GNG7 (G protein subunit gamma 7): Guanine nucleotide-binding protein G(I)/G(S)/G(O) subunit gamma-7
- GNAS (GNAS complex locus): Guanine nucleotide-binding protein G(s) subunit alpha isoforms short

Synonyms: GNAS-L-GNB3-GNG7 complex; G protein alpha-beta-gamma trimer; G-protein alpha(s)-L-beta3-gamma7 complex
Functions: heterotrimeric G-protein complex; signal transduction; regulation of G protein-coupled receptor signaling pathway
